XAGE1B (Homo sapiens): relations recorded in Comparative Toxicogenomics Database

XAGE1B is affected by 5-aza-2'-deoxycytidine [PMID 19401350]; Arsenic Trioxide [PMID 20458559]; N(alpha)-methyl-L-tryptophan [PMID 31054353]; aflatoxin B1 [PMID 27153756].